Category: Benign neoplasm of brain, unspecified
Organism: Homo sapiens
Source: DisGeNet, disease

Members (33):
- ALK, AMOT, CCND1, CDK4, CDKN2A, CYP2C9, DAPK1, DLL1, DTX2, EML4, FJX1, HES5, HRAS, IL2, IQGAP1, IQGAP2, ITGB2, MGMT, NRARP, PCNA, PON1, PTCH1, RELA, S100B, SIRT1, SMO, SOD2, SOX2, SPP1, TGFBR2, TGM2, VEGFA, YAP1